PNRC2 (proline-rich nuclear receptor coactivator 2)
Signalling relations curated in SPIKE. Organism: Homo sapiens.

- Upstream: E2F1 inhibits (-) PNRC2 by transcription regulation. Generated from Curie catalysis cre973 and reaction () [Calzone 2008, PMID 18319725]
- Interacts with: NR5A1 (IP) [PMID 11574675, 16189514]; RARA (IP) [PMID 11574675, 16713569]; ZBTB16 (IP) [PMID 16169070]; ESR1 [PMID 11574675]; ESRRA (Y2H) [PMID 11574675]; RXRA (IP) [PMID 11574675, 16189514]